L-isoleucine biosynthesis in Buchnera aphidicola subsp. Uroleucon ambrosiae

Class: Amino-acid biosynthesis

Sub-pathway: L-isoleucine from 2-oxobutanoate
Step 2 of 4: Ketol-acid reductoisomerase (NADP(+)), gene ilvC, UniProt Q9AQA0, EC 1.1.1.86
  (2R)-2,3-dihydroxy-3-methylbutanoate + NADP(+) = (2S)-2-acetolactate + NADPH + H(+) [RHEA:22068]
  (2R,3R)-2,3-dihydroxy-3-methylpentanoate + NADP(+) = (S)-2-ethyl-2-hydroxy-3-oxobutanoate + NADPH + H(+) [RHEA:13493]
  Cofactors: Mg(2+)
  Function: Involved in the biosynthesis of branched-chain amino acids (BCAA). Catalyzes an alkyl-migration followed by a ketol-acid reduction of (S)-2-acetolactate (S2AL) to yield (R)-2,3-dihydroxy-isovalerate. In the isomerase reaction, S2AL is rearranged via a Mg-dependent methyl migration to produce 3-hydroxy-3-methyl-2-ketobutyrate (HMKB). In the reductase reaction, this 2-ketoacid undergoes a metal-dependent reduction by NADPH to yield (R)-2,3-dihydroxy-isovalerate.
  Evidence for the pathway: by similarity
